Prephenate (cpd00219) in ModelSEED biochemistry

formula C10H8O6, charge -2, mass 224.0; SMILES O=C([O-])C(=O)C[C@]1(C(=O)[O-])C=C[C@@H](O)C=C1; InChIKey FPWMCUPFBRFMLH-XGAOUMNUSA-L

Synonyms: (1s,4s)-1-(2-carboxylato-2-oxoethyl)-4-hydroxycyclohexa-2,5-diene-1-carboxylate; Prephenic acid; cis-1-(2-carboxylato-2-oxoethyl)-4-hydroxycyclohexa-2,5-diene-1-carboxylate; cis-prephenate; prephenate-phe; prephenate-tyr

KEGG C00254; MetaCyc PREPHENATE; ChEBI 29934; BiGG pphn

Formed in:
- Chorismate => Prephenate (rxn01256, EC 5.4.99.5)
- Oxaloacetate + Pretyrosine <=> L-Aspartate + Prephenate (rxn01270, EC 2.6.1.57, 2.6.1.78)
- 2-Oxoglutarate + Pretyrosine <=> L-Glutamate + Prephenate (rxn05036, EC 2.6.1.79)
- Prephenate [inside] <=> Prephenate [outside] (rxn34400)
Consumed in:
- H+ + Prephenate => H2O + CO2 + Phenylpyruvate (rxn01000, EC 4.2.1.51, 4.2.1.91)
- NAD + Prephenate => NADH + CO2 + p-hydroxyphenylpyruvate (rxn01268, EC 1.3.1.12)
- NADP + Prephenate => NADPH + CO2 + p-hydroxyphenylpyruvate (rxn01269, EC 1.3.1.13)
- Prephenate + Donor-H2 <=> Acceptor + Prephenic acid (rxn22078)
- Prephenate <=> H2O + CO2 + Chloroplast Phenylpyruvate (rxn33962, EC 4.2.1.51)
- L-Glutamate + Prephenate <=> 2-Oxoglutarate + Arogenate (rxn33964, EC 2.6.1.57)
- S-Adenosyl-L-methionine + Prephenate => H2O + Phenylpyruvate + Cx-SAM (rxn40807)
- H+ + Prephenate => CO2 + 3-[(4R)-4-hydroxycyclohexa-1,5-dien-1-yl]-2-oxopropanoate (rxn41907, EC 4.1.1.100)
- H+ + Prephenate + 16S-rRNA-cytidine1402 + Acceptor <=> CO2 + Phenylpyruvate + Donor-H2 + a 5-hydroxycytosine2501 in 23S rRNA (rxn58116)